RHEA:87283: N-(hydroxymethyl)urea = urea + formaldehyde

Left side:
- N-(hydroxymethyl)urea: CHEBI:16481; formula C2H6N2O2, charge 0; SMILES NC(=O)NCO
Right side:
- urea: CHEBI:16199; formula CH4N2O, charge 0; SMILES NC(N)=O
- formaldehyde: CHEBI:16842; formula CH2O, charge 0; SMILES C=O
Reaction SMILES (left to right): NC(=O)NCO>>NC(N)=O.[H]C([H])=O
Status: approved, chemically balanced.
Cross-references: MetaCyc RXN-25402; KEGG R13630
Comment: This reaction can occur spontaneously. RHEA:87283 part of RHEA:15929 Published in: Jahns, T., Schepp, R., Kaltwasser, H. Purification and characterisation of an enzyme from a strain of Ochrobactrum anthroπ that degrades condensation products of urea and formaldehyde (ureaform). Can. J. Microbiol. 43 (1997) 1111–1117. DOI: 10.1139/m97-159 Koivunen, M.E., Morisseau, C., Newman, J.W., Horwath, W.R. and Hammock, B.D. Purification and characterization of a methylene urea-hydrolyzing enzyme from Rhizobium radiobacter (Agrobacterium tumefaciens). Soil Biol. Biochem. 35 (2003) 1433–1442. DOI: 10.1016/S0038-0717(03)00237-2
